EC 2.3.1.26: sterol O-acyltransferase (BRENDA) (part 10 of 13)
Reaction: acyl-CoA + cholesterol = CoA + cholesterol ester

Function (continued):
- physiological function (acyl-CoA:cholesterol acyltransferase 1 mediates liver fibrosis by regulating free cholesterol accumulation in hepatic stellate cells, role of ACAT1 in the pathogenesis of liver fibrosis, overview); Homo sapiens, Mus musculus [Tomita 2014]
- physiological function (cholesterol esters, especially cholesterol oleate, generated by hepatic and intestinal sterol O-acyltransferase 2 (SOAT2) play a critical role in cholesterol homeostasis. SOAT2-derived cholesterol esters from both the intestine and liver significantly contribute to the development of atherosclerosis, although the cholesterol esters from the hepatic enzyme appear to promote more atherosclerosis development. Intestinal SOAT2, but not liver SOAT2, is a critical determinant of cholesterol absorption and of biliary cholesterol levels); Mus musculus [Zhang 2014]
- physiological function (isozyme ACAT2 is responsible for absorption of dietary cholesterol from the intestine and lipoprotein production by the liver, the steryl esters catalyzed by ACAT2 can incorporate into both intracellular lipid droplets and extracellular lipoproteins); Homo sapiens [Zhan 2015]
- physiological function (sterol O-acyltransferase 2-driven cholesterol esterification can alter both the packaging and retention of atherogenic apoB-containing lipoproteins and opposes liver X receptor-stimulated fecal neutral sterol loss. Enzyme SOAT2-driven cholesterol esterification interplays with fecal cholesterol disposal and high density lipoprotein metabolism. Potential role for SOAT2 as a regulator of reverse cholesterol transport (RCT) called transintestinal cholesterol excretion); Mus musculus [Warrier 2016]
- physiological function (the enzyme (SOAT1) increases intracellular cholesterol bioavailability and may have a beneficial effect in Niemann-Pick disease type C1 phenotype); Mus musculus, Homo sapiens [Farhat 2024]
- physiological function (the enzyme plays a critical role in the formation of cholesteryl esters from cholesterol and fatty acids); Homo sapiens [He 2015]

Expression:
- microRNAs gga-miR-181a-5p and gga-miR-429-3p participate in regulating TGFbeta pathway, and affect downstream SOAT1 expression and function in the yolk sac membrane; Coturnix coturnix [Lin 2020]
- no effect from androgen treatment on ACAT1 protein expression in LNCaP cells nor from treatment on ACAT2 expression in PC-3 cells; Homo sapiens [Locke 2008]
- down-regulated (extracellular signal-regulated kinase inhibitor PD98059, p38 mitogen-activated protein kinase inhibitor SB203580, or c-Jun N-terminal kinase inhibitor SP600125 down-regulate the expression of ACAT1 in a dose-dependent manner); Homo sapiens [Xin 2009]
- up-regulated (ACAT2 expression is induced upon androgen agonist R1881 treatment of LNCaP cells. Increase in the in vitro ACAT1 activity in PC-3 cells treated with androgen); Homo sapiens [Locke 2008]
- up-regulated (angiotensin II significantly increases ACAT1 protein expression in a time- or concentration-dependent manner. Application of angiotensin II type 1 receptor agonist L162313, but not angiotensin II type 2 receptor agonist CGP42112A, mimicks the effects of angiotensin II treatment in inducing ACAT1 protein expression. ACAT activity and ACAT1 mRNA levels are also significantly increased by angiotensin II. Two-fold increases in ACAT1 protein expression and ACAT activity with angiotensin II treatment are completely inhibited by angiotensin type I receptor antagonists candesartan, [Sar(1),Ile(8)]-angiotensin II); Homo sapiens [Kanome 2008]
- up-regulated (in PC-3 cells treated with androgen agonist R1881, ACAT1 protein expression and cholesterol ester levels are decreased); Homo sapiens [Locke 2008]

Localisation:
- ACAT1 is in a position to esterify cholesterol and various cholesterol metabolites (i.e., oxysterols, pregnenolone etc.) traversing through the mitochondria and endoplasmic reticulum membranes; Homo sapiens, Mus musculus [Rogers 2015]
- cholesterol flux into and out of the endoplasmic reticulum; Cricetulus griseus, Homo sapiens [Chang 1997]
- cell surface (approximately 10-15% of the enzyme in freshly harvested, non-attached macrophages is exposed to the extracellular space); Mus musculus [Khelef 1998]
- cytoplasm (perinuclear); Mus musculus [Khelef 1998]
- cytoplasmic membrane (reticular/nuclear); Mus musculus [Khelef 1998]
- cytosol (little activity); Rattus norvegicus [Erickson 1980]
- endoplasmic reticulum; Homo sapiens, Rattus norvegicus, Cricetulus griseus, Platyrrhini, Mus musculus [Billheimer 1985, Chang 1983, Doolittle 1982b, Chang 1993, Cheng 1995, Kerkhoff 1997, Chang 1997, Anderson 1998, Lin 2003, Guo 2005, Ohshiro 2007, Neumann 2019]
- endoplasmic reticulum (ACAT1 is a resident enzyme at the endoplasmic reticulum); Homo sapiens, Mus musculus [Rogers 2015]
- endoplasmic reticulum (ACAT2: rough); Platyrrhini [Anderson 1998, Lee 2000]
- endoplasmic reticulum (rough, membranes); Rattus norvegicus [Chang 1983, Erickson 1980, Chang 1997]
- membrane; Rattus norvegicus, Mus musculus, Cricetulus griseus, Homo sapiens [Tabas 1990, Uelmen 1995, Chang 1997, Ohshiro 2007, Pramfalk 2007]
- membrane (of yolk sac); Coturnix coturnix [Lin 2020]
- microsome; Rattus norvegicus, Saccharomyces cerevisiae, Homo sapiens, Sus scrofa, Mus musculus, Oryctolagus cuniculus, Gallus gallus, Bos taurus [Sgoutas 1970, Taketani 1979, Billheimer 1985, Chang 1983, Tabas 1990, Simpson 1980, Miller 1987, Tavani 1982, Doolittle 1982a, Kinnunen 1988, Helgerud 1981, Marco 1986, Suckling 1983, Kaduce 1978, Einarsson 1989, Becker 1994, Uelmen 1995, Bhuvaneswaran 1997, Chang 1997, Gelain 2006, Ohshiro 2007, Gelain 2005, Bose 2005, Parini 2008, Ikenoya 2007]
- microsome; further papers [Choi 2007, Takahashi 2008, Rho 2007, Choi 2008]
- microsome (cytoplasmic surface of); Sus scrofa [Chang 1983]
- microsome (intrinsic membrane enzyme, highest activity); Rattus norvegicus [Erickson 1980]
- microsome (submicrosomal distribution); Rattus norvegicus, Oryctolagus cuniculus [Balasubramaniam 1978, Brecher 1980]
- mitochondrion (little activity); Rattus norvegicus [Erickson 1980]
- rough endoplasmic reticulum; Mus musculus, Homo sapiens, Rattus norvegicus [Fujiwara 2007, Pramfalk 2007, Adameova 2007]
- spheroplast; Saccharomyces cerevisiae [Taketani 1979]

Source tissue:
- ACAT1 is the major isozyme in mouse primary hepatic stellate cells, and ACAT2 is the major isozyme in mouse primary hepatocytes and Kupffer cells; Mus musculus [Tomita 2014]
- ACAT1 is ubiquitously expressed in essentially all tissues examined; Homo sapiens, Mus musculus [Rogers 2015]
- ACAT2 is mainly expressed in the intestines and hepatocytes. It is also expressed in various other tissues, but at much lower levels than ACAT1; Homo sapiens, Mus musculus [Rogers 2015]
- effect of an atherogenic diet upon hepatic and intestinal enzyme mRNA expression and on enzyme mRNA expression in aorta and peritoneal macrophages. Enzyme activity in the liver is regulated at least in part by enzyme mRNA abundance; Mus musculus [Uelmen 1995]
- isoform ACAT1, present in all tissues examined; Mesocricetus auratus [Lee 2004]
- overview: enzyme activity in normal and cholesterol-fed organs, identification of two distinct tissue types of the enzyme; Oryctolagus cuniculus [Kinnunen 1988]
- tissue-specific expression and physiological function of the isozyme SOAT2; Mus musculus [Zhang 2014]
- adipose tissue; Oryctolagus cuniculus [Kinnunen 1988]
- adipose tissue (ACAT1 enzyme, high mRNA signal); Platyrrhini [Anderson 1998]
- adipose tissue (low expression); Mus musculus [Uelmen 1995]
- adrenal gland; Mus musculus, Homo sapiens, Rattus norvegicus, Oryctolagus cuniculus, Platyrrhini, Bos taurus [Chang 1983, Brecher 1980, Suckling 1983, Chang 1997, Anderson 1998, Takahashi 2008, Rogers 2015]
- adrenal gland (1.7fold induction of activity after 60 days of cholesterol feeding); Oryctolagus cuniculus [Kinnunen 1988]
- adrenal gland (ACAT1 enzyme, highest mRNA signal); Platyrrhini [Anderson 1998]
- adrenal gland (ACAT1: strongly present in the cells of the cortex); Platyrrhini [Lee 2000]
- adrenal gland (highest activity and highest mRNA level, significant immunohistochemical reactivity); Rattus norvegicus [Matsuda 1998]
- adrenal gland (highly expressed); Mus musculus [Uelmen 1995]
- adrenal gland (relative high level of mRNA); Mus musculus, Rattus norvegicus, Oryctolagus cuniculus [Chang 1997]
- aorta; Rattus norvegicus, Mus musculus [Brecher 1980, Uelmen 1995, Chang 1997]
- aorta (41fold induction of activity after 60 days of cholesterol feeding); Oryctolagus cuniculus [Kinnunen 1988]
- aorta (atheroschlerotic tissue); Oryctolagus cuniculus [Brecher 1980, Chang 1997]
- aorta (extremely low activity); Rattus norvegicus [Matsuda 1998]
- aortic endothelium; Bos taurus [Zamorano-Leon 2006]
- artery; Oryctolagus cuniculus, Platyrrhini, Columba sp. [Chang 1983]
- brain; Mus musculus, Homo sapiens, Oryctolagus cuniculus [Chang 1997]
- brain (1.6fold induction of activity after 60 days of cholesterol feeding); Oryctolagus cuniculus [Kinnunen 1988]
- brain (ACAT1 expression); Mus musculus [Rogers 2015]
- brain (low expression); Mus musculus [Uelmen 1995]
- brain (neonatal); Gallus gallus [Marco 1986]
- CHO cell; Cricetulus griseus [Cadigan 1988, Chang 1997, Ohshiro 2007]
- CHO cell (CHO cells, cultured cells); Cricetulus griseus [Chang 1983, Doolittle 1982b]
- duodenum; Homo sapiens [Helgerud 1981]
- Ehrlich ascites carcinoma cell; Mus musculus [Chang 1983, Kaduce 1978]
- endothelial cell; Mus musculus [Hans 2008]
- enterocyte; Homo sapiens, Mus musculus [Pramfalk 2007, Warrier 2016]
- fibroblast; Homo sapiens [Chang 1983, Cadigan 1988]
- foam cell; Mus musculus [Hans 2008]
- glomerulus (ACAT1, distal tubules and podocytes); Platyrrhini [Lee 2000]
- goblet cell (ACAT1); Platyrrhini [Lee 2000]
- heart; Mus musculus, Homo sapiens, Oryctolagus cuniculus, Platyrrhini, Rattus norvegicus [Chang 1997, Adameova 2007]
- heart (6fold induction of activity after 60 days of cholesterol feeding); Oryctolagus cuniculus [Kinnunen 1988]
- heart (ACAT1 enzyme, high mRNA signal); Platyrrhini [Anderson 1998]
- heart (low expression); Mus musculus [Uelmen 1995]
- Hep-G2 cell; Homo sapiens [Pramfalk 2007, An 2008, Choi 2007, Rho 2007, Jin 2009]
- Hep-G2 cell (the CDX2 (caudal type homeobox transcription factor 2) expression is elevated, accounting for its elevated ACAT2 expression); Homo sapiens [Song 2006]
- hepatic stellate cell; Mus musculus [Tomita 2014]
- hepatic stellate cell (isozyme ACAT1 is the major isozyme in human primary hepatic stellate cells, little isozyme ACAT2 expression in the cells); Homo sapiens [Tomita 2014]
- hepatocellular carcinoma cell (high percentage (seven of fourteen) of liver samples from patients affected with hepatocellular carcinoma exhibit elevated ACAT2 expression); Homo sapiens [Song 2006]
- hepatocyte; Rattus norvegicus, Platyrrhini, Homo sapiens, Mus musculus [Chang 1983, Anderson 1998, Pramfalk 2007, Kitamura 2007, Rogers 2015, Warrier 2016]
- hepatocyte (primary); Homo sapiens, Mus musculus [Tomita 2014]
- hepatocyte (two different forms of the enzyme are present, ACAT1 and ACAT2); Platyrrhini [Anderson 1998, Lee 2000]
- hepatoma cell; Rattus norvegicus, Homo sapiens [Chang 1983, Pramfalk 2007]
- Huh-7 cell; Homo sapiens [Pramfalk 2007]
- IGROV-1 cell; Homo sapiens [Ayyagari 2020]
- ileum; Homo sapiens [Helgerud 1981]
- intestinal mucosa; Oryctolagus cuniculus [Takahashi 2008]
- intestine; Mus musculus, Homo sapiens, Rattus norvegicus, Oryctolagus cuniculus, Platyrrhini, Monodelphis domestica [Chang 1983, Miller 1987, Uelmen 1995, Anderson 1998, Kushwaha 2004, Song 2006, Fujiwara 2007, Zhang 2014, Rogers 2015]
- intestine (23fold induction of activity after 60 days of cholesterol feeding); Oryctolagus cuniculus [Kinnunen 1988]
- intestine (ACAT2: strongly present in the apical third of the mucosal cells, ACAT1: strong signal in goblet cells, Paneth cells and villus macrophages); Platyrrhini [Lee 2000]
- intestine (expression of ACAT2 mRNA); Platyrrhini [Anderson 1998]
- intestine (high activity, high mRNA level, significant immunohistochemical reactivity); Rattus norvegicus [Matsuda 1998]
- jejunum; Rattus norvegicus, Platyrrhini [Miller 1987, Lee 2000]
- jejunum (microsomal preparation, highest activity); Homo sapiens [Helgerud 1981]
- JURKAT cell; Homo sapiens [Rogers 2015]
- kidney; Oryctolagus cuniculus, Homo sapiens, Platyrrhini [Kinnunen 1988, Chang 1997, Lee 2000]
- kidney (ACAT1 enzyme, high mRNA signal); Platyrrhini [Anderson 1998]
- Kupffer cell; Homo sapiens, Mus musculus [Tomita 2014]
- Kupffer cell (ACAT1 present); Platyrrhini [Lee 2000]
- liver; Rattus norvegicus, Homo sapiens, Sus scrofa, Cavia porcellus, Mus musculus, Oryctolagus cuniculus, Platyrrhini, Columba sp., Monodelphis domestica [Sgoutas 1970, Billheimer 1985, Chang 1983, Tabas 1990, Miller 1987, Tavani 1982, Doolittle 1982a, Erickson 1980, Balasubramaniam 1978, Brecher 1980, Suckling 1983, Kaduce 1978, Einarsson 1989, Kwok 1984, Becker 1994, Bhuvaneswaran 1997, Chang 1997, Anderson 1998, Lee 2000, Kushwaha 2004, Gelain 2006, Ohshiro 2007, Fujiwara 2007, Parini 2008, Terasaka 2007]
- liver; further papers [Kitamura 2007, Choi 2007, Takahashi 2008, Rho 2007, Choi 2008, Ohta 2010, Zhang 2014, Tomita 2014, Warrier 2016, Zhan 2015]
- liver (27fold induction of activity after 60 days of cholesterol feeding); Oryctolagus cuniculus [Kinnunen 1988]
- liver (enzyme levels are doubled in animals fed an atherogenic diet); Mus musculus [Uelmen 1995]
- liver (expression of ACAT2 mRNA. ACAT1 enzyme: high mRNA signal); Platyrrhini [Anderson 1998]
- liver (hepatic ACAT2 plays a critical role in driving the production of atherogenic lipoproteins); Mus musculus [Bell 2006]
- liver (high activity, extremely low mRNA level and negligible immunohistochemical reactivity); Rattus norvegicus [Matsuda 1998]
- liver (in normal adult human liver, CDX2 (caudal type homeobox transcription factor 2) expression is not detectable and the ACAT2 expression is very low); Homo sapiens [Song 2006]
- liver (increased ACAT activity with progressive age); Mus musculus [Bose 2005]
- liver (isoform ACAT2, high expression); Mesocricetus auratus [Lee 2004]
- liver (nonparenchymal cells contain 30fold more enzyme message than parenchymal cells); Oryctolagus cuniculus [Chang 1997]
- liver (the enzyme activity is very low in fetal livers but is largely induced shortly after birth); Rattus norvegicus [Chang 1997]
- LNCaP cell; Homo sapiens [Locke 2008]
- lung (3fold induction of activity after 60 days of cholesterol feeding); Oryctolagus cuniculus [Kinnunen 1988]
- lymphoma cell; Homo sapiens [Rogers 2015]
- macrophage; Homo sapiens, Rattus norvegicus, Mus musculus [Becker 1994, Chang 1997, Ikenoya 2007, Asano 2009a, Asano 2009b, Kanome 2008, Toledo 2013]
- macrophage (ACAT1, villus); Platyrrhini [Lee 2000]
- macrophage (loss of ACAT activity in macrophages, either by pharmacological inhibition or by genetic knockout of ACAT-1, results in reduced induction of apoptosis in response to 7-ketocholesterol or oxidized low density lipoproteins. The apoptotic signal generated in macrophages by ACAT may be an arachidonyl oxysterol); Mus musculus [Freeman 2005]
- macrophage (monocyte-derived macrophage); Homo sapiens [Fujiwara 2007]
- macrophage (relative high level of mRNA); Mus musculus, Oryctolagus cuniculus [Chang 1997]
- MCF-10A cell (primary isoform expressed is ACAT1); Homo sapiens [Antalis 2009]
- monocyte; Homo sapiens [Becker 1994, Hori 2004, Kanome 2008]
- monocyte (serotonin upregiulates ACAT-1 expression in human monocyte-macrophages); Homo sapiens [Suguro 2006]
- mononuclear phagocyte; Homo sapiens [Kerkhoff 1997]
- neuroblastoma cell; Homo sapiens [Rogers 2015]
- OC-314 cell; Homo sapiens [Ayyagari 2020]
- pancreas (25fold induction of activity after 60 days of cholesterol feeding); Oryctolagus cuniculus [Kinnunen 1988]
- pancreas (ACAT1 enzyme, high mRNA signal); Platyrrhini [Anderson 1998]
- paneth cell (ACAT1); Platyrrhini [Lee 2000]
- PC-3 cell; Homo sapiens [Locke 2008]
- peritoneal macrophage; Rattus norvegicus, Cricetulus griseus, Cavia porcellus, Mus musculus, Oryctolagus cuniculus [Billheimer 1985, Chang 1983, Doolittle 1982b, Cadigan 1988, Green 1996, Chang 1997, Khelef 1998, Ohshiro 2007, Fujiwara 2007, Terasaka 2007]
- peritoneal macrophage (highly expressed); Mus musculus [Uelmen 1995]
- peritoneal macrophage (messages relative abundant); Mus musculus, Rattus norvegicus, Oryctolagus cuniculus [Chang 1997]
- placenta; Homo sapiens [Simpson 1980]
- preputial gland (highly expressed); Mus musculus [Uelmen 1995, Chang 1997]
- RAW 264.7 cell; Mus musculus [Toledo 2013]
- RAW-264.7 cell; Mus musculus [Thewke 2009]
- seminiferous tubule; Mus musculus [Chen 2009]
- SH-SY5Y cell; Homo sapiens [Rogers 2015]
- skeletal muscle; Mus musculus, Homo sapiens [Chang 1997]
- skeletal muscle (low expression); Mus musculus [Uelmen 1995]

References:
[Sgoutas 1970] Sgoutas, D.S. Effect of geometry and position of ethylenic bond upon acyl coenzyme A: cholesterol-O-acyltransferase (1970), Biochemistry, 9, 1826-1833.
[Taketani 1979] Taketani, S.; Nishino, T.; Katsuki, H. Characterization of sterol-ester synthetase in Saccharomyces cerevisiae (1979), Biochim. Biophys. Acta, 575, 148-155.
[Billheimer 1985] Billheimer, J.T. Cholesterol acyltransferase (1985), Methods Enzymol., 111, 286-293.
[Chang 1983] Chang, T.Y.; Doolittle, G.M. Acyl coenzyme A:cholesterol O-acyltransferase (1983), The Enzymes, 3rd Ed. (Boyer, P. D. , ed. ), 16, 523-539.
[Tabas 1990] Tabas, I.; Chen, L.L.; Clader, J.W.; McPhail, A.T.; Burnett, D.A.; Bartner, P.; Das, P.R.; Pramanik, B.N.; Puar, M.S.; Feinmark, S.J.; Zipkin, R.E.; Boykow, G.; Vita, G.; Tall, A.R. Rabbit and human liver contain a novel pentacyclic triterpene ester with acyl-CoA:cholesterol acyltransferase inhibitory activity (1990), J. Biol. Chem., 265, 8042-8051.
[Simpson 1980] Simpson, E.R.; Burkhart, M.F. Acyl CoA:cholesterol acyl transferase activity in human placental microsomes: inhibition by progesterone (1980), Arch. Biochem. Biophys., 200, 79-85.
[Miller 1987] Miller, L.R.; Needleman, D.H.; Brabson, J.S.; Wang, K.S.; Schroepfer, G.J. 5alpha-Cholest-8(14)-en-3beta-ol-15-one. A competitive substrate for acyl coenzyme A: cholesterol acyl transferase (1987), Biochem. Biophys. Res. Commun., 148, 934-940.
[Tavani 1982] Tavani, D.M.; Nes, W.R.; Billheimer, J.T. The sterol substrate specificity of acyl CoA:cholesterol acyltransferase from rat liver (1982), J. Lipid Res., 23, 774-781.
[Doolittle 1982a] Doolittle, G.M.; Chang, T.Y. Solubilization, partial purification, and reconstitution in phosphatidylcholine-cholesterol liposomes of acyl-CoA:cholesterol acyltransferase (1982), Biochemistry, 21, 674-679.
[Kinnunen 1988] Kinnunen, P.M.; DeMichele, A.; Lange, L.G. Chemical modification of acyl-CoA:cholesterol O-acyltransferase. 1. Identification of acyl-CoA:cholesterol O-acyltransferase subtypes by differential diethyl pyrocarbonate sensitivity (1988), Biochemistry, 27, 7344-7350.
[Helgerud 1981] Helgerud, P.; Saarem, K.; Norum, K.R. Acyl-CoA:cholesterol acyltransferase in human small intestine: its activity and some properties of the enzymic reaction (1981), J. Lipid Res., 22, 271-277.
[Erickson 1980] Erickson, S.K.; Shrewsbury, M.A.; Brooks, C.; Meyer, D.J. Rat liver acyl-coenzyme A:cholesterol acyltransferase: its regulation in vivo and some of its properties in vitro (1980), J. Lipid Res., 21, 930-941.
[Balasubramaniam 1978] Balasubramaniam, S.; Venkatesan, S.; Mitropoulos, K.A.; Peters, T.J. The submicrosomal localization of acyl-coenzyme A-cholesterol acyltransferase and its substrate, and of cholesteryl esters in rat liver (1978), Biochem. J., 174, 863-872.
[Marco 1986] Marco, C.; Morillas, L.G.; Garcia-Peregrin, E. Acyl coenzyme A:cholesterol acyltransferase in neonatal chick brain (1986), Biochim. Biophys. Acta, 875, 599-604.
[Brecher 1980] Brecher, P.; Chan, C.T. Properties of acyl-CoA:cholesterol O-acyltransferase in aortic microsomes from atherosclerotic rabbits (1980), Biochim. Biophys. Acta, 617, 458-471.
[Suckling 1983] Suckling, K.E.; Tocher, D.R.; Smellie, C.G.; Boyd, G.S. In vitro regulation of bovine adrenal cortical acyl-CoA: cholesterol acyltransferase and comparison with the rat liver enzyme (1983), Biochim. Biophys. Acta, 753, 422-429.
[Doolittle 1982b] Doolittle, G.M.; Chang, T.Y. Acyl-CoA:cholesterol acyltransferase in Chinese hamster ovary cells. Enzyme activity determined after reconstitution in phospholipid/cholesterol liposomes (1982), Biochim. Biophys. Acta, 713, 529-537.
[Kaduce 1978] Kaduce, T.L.; Schmidt, R.W.; Spector, A.A. Acylcoenzyme A:cholesterol acyltransferase activity: solubilization and reconstitution in liposomes (1978), Biochem. Biophys. Res. Commun., 81, 462-468.
[Einarsson 1989] Einarsson, K.; Benthin, L.; Ewerth, S.; Heller, G.; Staehlberg, D.; Angelin, B. Studies on acyl-coenzyme A:cholesterol acyltransferase activity in human liver microsomes (1989), J. Lipid Res., 30, 739-746.
[Cadigan 1988] Cadigan, K.M.; Chang, T.Y. A simple method for reconstitution of CHO cell and human fibroblast acyl coenzyme A:cholesterol acyltransferase activity into liposomes (1988), J. Lipid Res., 29, 1683-1692.
[Kwok 1984] Kwok, C.T.; Smith, J.L.; Pillay, S.P.; Hardie, I.R. Inactivation of acyl-CoA:cholesterol acyltransferase by magnesium-ATP in rat liver microsomes (1984), Biochem. Int., 8, 271-282.
[Chang 1993] Chang, C.C.Y.; Huh, J.Y.; Cadigan, K.M.; Chang, T.Y. Molecular cloning and functional expression of human acyl-coenzyme A:cholesterol acyltransferase cDNA in mutant Chinese hamster ovary cells (1993), J. Biol. Chem., 268, 20747-20755.
[Becker 1994] Becker, A.; Böttcher, A.; Lackner, K.J.; Fehringer, P.; Notka, F.; Aslanidis, C.; Schmitz, G. Purification, cloning, and expression of a human enzyme with acyl coenzyme A:cholesterol acyltransferase activity, which is identical to liver carboxylesterase (1994), Arterioscler. Thromb., 14, 1346-1355.
[Cheng 1995] Cheng, D.; Chang C.C.Y.; Qu, X.; Chang, T. Activation of acyl-coenzyme A:cholesterol acyltransferase by cholesterol or by oxysterol in a cell-free system (1995), J. Biol. Chem., 270, 685-695.
[Uelmen 1995] Uelmen, P.J.; Oka, K.; Sullivan, M.; Chang, C.C.Y.; Chang, T.Y.; Chan, L. Tissue-specific expression and cholesterol regulation of acylcoenzyme A:cholesterol acyltransferase (ACAT) in mice (1995), J. Biol. Chem., 270, 26192-26201.
[Green 1996] Green, S.; Steinberg, D.; Quehenberger, O. Cloning and expression in Xenopus Oocytes of a mouse homologue of the human acylcoenzyme A:cholesterol acyltransferase and its potential role in metabolism of oxidized LDL (1996), Biochem. Biophys. Res. Commun., 218, 924-929.
[Bhuvaneswaran 1997] Bhuvaneswaran, C.; Synouri-Vrettakou, S.; Mitropoulos, K.A. Activation of acyl-CoA:cholesterol acyltransferase in rat liver microsomes by 25-hydroxycholesterol (1997), Biochem. Pharmacol., 53, 27-34.
[Kerkhoff 1997] Kerkhoff, C.; Beuck, M.; Threige-Rasmussen, J.; Spener, F.; Knudsen, J.; Schmitz, G. Acyl-CoA binding protein (ACBP) regulates acyl-CoA:cholesterol acyltransferase (ACAT) in human mononuclear phagocytes (1997), Biochim. Biophys. Acta, 1346, 163-172.
[Chang 1997] Chang, T.Y.; Chang, C.C.Y.; Cheng, D. Acyl-coenzyme A:cholesterol acyltransferase (1997), Annu. Rev. Biochem., 66, 613-638.
[Matsuda 1998] Matsuda, H.; Hakamata, H.; Kawasaki, T.; Sakashita, N.; Miyazaki, A.; Takahashi, K.; Shichiri, M.; Horiuchi, S. Molecular cloning, functional expression and tissue distribution of rat acyl-coenzyme A:cholesterol acyltransferase (1998), Biochim. Biophys. Acta, 1391, 193-203.
[Khelef 1998] Khelef, N.; Buton, X.; Beatini, N.; Wang, H.; Meiner, V.; Chang, T.; Farese, R.V.; Maxfield, F.R.; Tabas, I. Immunolocalization of acyl-coenzyme A:cholesterol O-acyltransferase in macrophages (1998), J. Biol. Chem., 273, 11218-11224.
[Anderson 1998] Anderson, R.A.; Joyce, C.; Davis, M.; Reagan, J.W.; Clark, M.; Shelness, G.S.; Rudel, L.L. Identification of a form of acyl-CoA:cholesterol acyltransferase specific to liver and intestine in nonhuman primates (1998), J. Biol. Chem., 273, 26747-26754.
[Lee 2000] Lee, R.G.; Willingham, M.C.; Davis, M.A.; Skinner, K.A.; Rudel, L.L. Differential expression of ACAT1 and ACAT2 among cells within liver, intestine, kidney, and adrenal of nonhuman primates (2000), J. Lipid Res., 41, 1991-2001.
[Hori 2004] Hori, M.; Miyazaki, A.; Tamagawa, H.; Satoh, M.; Furukawa, K.; Hakamata, H.; Sasaki, Y.; Horiuchi, S. Up-regulation of acyl-coenzyme A:cholesterol acyltransferase-1 by transforming growth factor-beta1 during differentiation of human monocytes into macrophages (2004), Biochem. Biophys. Res. Commun., 320, 501-505.
[Lee 2004] Lee, J.Y.; Carr, T.P. Dietary fatty acids regulate acyl-CoA:cholesterol acyltransferase and cytosolic cholesteryl ester hydrolase in hamsters (2004), J. Nutr., 134, 3239-3244.
[Kushwaha 2004] Kushwaha, R.S.; Vandeberg, J.F.; Rodriguez, R.; Vandeberg, J.L. Cholesterol absorption and hepatic acyl-coenzyme A:cholesterol acyltransferase activity play major roles in lipemic response to dietary cholesterol and fat in laboratory opossums (2004), Metabolism, 53, 817-822.
[Lin 2003] Lin, S.; Lu, X.; Chang, C.C.; Chang, T.Y. Human acyl-coenzyme A:cholesterol acyltransferase expressed in chinese hamster ovary cells: membrane topology and active site location (2003), Mol. Biol. Cell, 14, 2447-2460.
[Gelain 2006] Gelain, A.; Barlocco, D.; Kwon, B.M.; Jeong, T.S.; Im, K.R.; Legnani, L.; Toma, L. 3-Heptylamino-5-phenylpyridazine derivatives as analogues of acyl-CoA: cholesterol acyltransferase inhibitors containing the N-heptyl-N-arylureidic moiety (2006), Arch. Pharm., 339, 645-651.
[Bell 2006] Bell, T.A.; Brown, J.M.; Graham, M.J.; Lemonidis, K.M.; Crooke, R.M.; Rudel, L.L. Liver-specific inhibition of acyl-coenzyme A:cholesterol acyltransferase 2 with antisense oligonucleotides limits atherosclerosis development in apolipoprotein B100-only low-density lipoprotein receptor-/- mice (2006), Arterioscler. Thromb. Vasc. Biol., 26, 1814-1820.
[Suguro 2006] Suguro, T.; Watanabe, T.; Kanome, T.; Kodate, S.; Hirano, T.; Miyazaki, A.; Adachi, M. Serotonin acts as an up-regulator of acyl-coenzyme A:cholesterol acyltransferase-1 in human monocyte-macrophages (2006), Atherosclerosis, 186, 275-281.
[Song 2006] Song, B.L.; Wang, C.H.; Yao, X.M.; Yang, L.; Zhang, W.J.; Wang, Z.Z.; Zhao, X.N.; Yang, J.B.; Qi, W.; Yang, X.Y.; Inoue, K.; Lin, Z.X.; Zhang, H.Z.; Kodama, T.; Chang, C.C.; Liu, Y.K.; Chang, T.Y.; Li, B.L. Human acyl-CoA:cholesterol acyltransferase 2 gene expression in intestinal Caco-2 cells and in hepatocellular carcinoma (2006), Biochem. J., 394, 617-626.
[Guo 2005] Guo, Z.Y.; Chang, C.C.; Lu, X.; Chen, J.; Li, B.L.; Chang, T.Y. The disulfide linkage and the free sulfhydryl accessibility of acyl-coenzyme A:cholesterol acyltransferase 1 as studied by using mPEG5000-maleimide (2005), Biochemistry, 44, 6537-6546.
[Ohshiro 2007] Ohshiro, T.; Rudel, L.L.; Omura, S.; Tomoda, H. Selectivity of microbial acyl-CoA: cholesterol acyltransferase inhibitors toward isozymes (2007), J. Antibiot., 60, 43-51.
[Zamorano-Leon 2006] Zamorano-Leon, J.J.; Fernandez-Sanchez, R.; Lopez Farre, A.J.; Lapuente-Tiana, L.; Alonso-Orgaz, S.; Sacristan, D.; Junquera, D.; Delhon, A.; Conesa, A.; Mateos-Caceres, P.J.; Macaya, C. Direct effect of F12511, a systemic inhibitor of acyl-CoA cholesterol acyltransferase on bovine aortic endothelial cells (2006), J. Cardiovasc. Pharmacol., 48, 128-134.
[Freeman 2005] Freeman, N.E.; Rusinol, A.E.; Linton, M.; Hachey, D.L.; Fazio, S.; Sinensky, M.S.; Thewke, D. Acyl-coenzyme A:cholesterol acyltransferase promotes oxidized LDL/oxysterol-induced apoptosis in macrophages (2005), J. Lipid Res., 46, 1933-1943.
[Gelain 2005] Gelain, A.; Bettinelli, I.; Barlocco, D.; Kwon, B.M.; Jeong, T.S.; Cho, K.H.; Toma, L. Mono- or diphenylpyridazines connected to N-(2,4-difluorophenyl)-N-heptylurea as acyl-CoA:cholesterol acyltransferase inhibitors (2005), J. Med. Chem., 48, 7708-7713.
[Bose 2005] Bose, C.; Bhuvaneswaran, C.; Udupa, K.B. Age-related alteration in hepatic acyl-CoA: cholesterol acyltransferase and its relation to LDL receptor and MAPK (2005), Mech. Ageing Dev., 126, 740-751.
[Fujiwara 2007] Fujiwara, Y.; Kiyota, N.; Hori, M.; Matsushita, S.; Iijima, Y.; Aoki, K.; Shibata, D.; Takeya, M.; Ikeda, T.; Nohara, T.; Nagai, R. Esculeogenin A, a new tomato sapogenol, ameliorates hyperlipidemia and atherosclerosis in ApoE-deficient mice by inhibiting ACAT (2007), Arterioscler. Thromb. Vasc. Biol., 27, 2400-2406.
[Parini 2008] Parini, P.; Gustafsson, U.; Davis, M.A.; Larsson, L.; Einarsson, C.; Wilson, M.; Rudling, M.; Tomoda, H.; Omura, S.; Sahlin, S.; Angelin, B.; Rudel, L.L.; Eriksson, M. Cholesterol synthesis inhibition elicits an integrated molecular response in human livers including decreased ACAT2 (2008), Arterioscler. Thromb. Vasc. Biol., 28, 1200-1206.
[Terasaka 2007] Terasaka, N.; Miyazaki, A.; Kasanuki, N.; Ito, K.; Ubukata, N.; Koieyama, T.; Kitayama, K.; Tanimoto, T.; Maeda, N.; Inaba, T. ACAT inhibitor pactimibe sulfate (CS-505) reduces and stabilizes atherosclerotic lesions by cholesterol-lowering and direct effects in apolipoprotein E-deficient mice (2007), Atherosclerosis, 190, 239-247.
[Ikenoya 2007] Ikenoya, M.; Yoshinaka, Y.; Kobayashi, H.; Kawamine, K.; Shibuya, K.; Sato, F.; Sawanobori, K.; Watanabe, T.; Miyazaki, A. A selective ACAT-1 inhibitor, K-604, suppresses fatty streak lesions in fat-fed hamsters without affecting plasma cholesterol levels (2007), Atherosclerosis, 191, 290-297.
[Pramfalk 2007] Pramfalk, C.; Angelin, B.; Eriksson, M.; Parini, P. Cholesterol regulates ACAT2 gene expression and enzyme activity in human hepatoma cells (2007), Biochem. Biophys. Res. Commun., 364, 402-409.
[Kitamura 2007] Kitamura, A.; Imai, S.; Yabuki, M.; Komuro, S. The new acyl-CoA cholesterol acyltransferase inhibitor SMP-797 does not interact with statins via OATP1B1 in human cryopreserved hepatocytes and oocytes expressing systems (2007), Biopharm. Drug Dispos., 28, 517-525.
[Hans 2008] Hans, C.P.; Zerfaoui, M.; Naura, A.S.; Catling, A.; Boulares, A.H. Differential effects of PARP inhibition on vascular cell survival and ACAT-1 expression favouring atherosclerotic plaque stability (2008), Cardiovasc. Res., 78, 429-439.
[Adameova 2007] Adameova, A.; Ravingerova, T.; Svec, P.; Faberova, V.; Kuzelova, M. The myocardial infarct size-limiting and antiarrhythmic effects of acyl-CoA:cholesterol acyltransferase inhibitor VULM 1457 protect the hearts of diabetic-hypercholesterolaemic rats against ischaemia/reperfusion injury both in vitro and in vivo (2007), Eur. J. Pharmacol., 576, 114-121.
[An 2008] An, S.; Jang, Y.S.; Park, J.S.; Kwon, B.M.; Paik, Y.K.; Jeong, T.S. Inhibition of acyl-coenzyme A:cholesterol acyltransferase stimulates cholesterol efflux from macrophages and stimulates farnesoid X receptor in hepatocytes (2008), Exp. Mol. Med., 40, 407-417.
[Choi 2007] Choi, J.H.; Rho, M.; Lee, S.W.; Kwon, O.E.; Park, H.R.; Kang, J.Y.; Lee, S.H.; Lee, H.S.; Bae, K.H.; Kim, Y.K. Glabrol, an acyl-coenzyme A: cholesterol acyltransferase inhibitor from licorice roots (2007), J. Ethnopharmacol., 110, 563-566.
[Takahashi 2008] Takahashi, K.; Kasai, M.; Ohta, M.; Shoji, Y.; Kunishiro, K.; Kanda, M.; Kurahashi, K.; Shirahase, H. Novel indoline-based acyl-CoA:cholesterol acyltransferase inhibitor with antiperoxidative activity: improvement of physicochemical properties and biological activities by introduction of carboxylic acid (2008), J. Med. Chem., 51, 4823-4833.
[Rho 2007] Rho, M.; Lee, S.W.; Park, H.R.; Choi, J.; Kang, J.Y.; Kim, K.; Lee, H.S.; Kim, Y.K. ACAT inhibition of alkamides identified in the fruits of Piper nigrum (2007), Phytochemistry, 68, 899-903.
[Thewke 2009] Thewke, D.; Freeman-Anderson, N.; Pickle, T.; Netherland, C.; Chilton, C. AM-251 and SR144528 are acyl CoA:cholesterol acyltransferase inhibitors (2009), Biochem. Biophys. Res. Commun., 381, 181-186.
[Asano 2009a] Asano, S.; Ban, H.; Kino, K.; Ioriya, K.; Muraoka, M. Novel 1,4-diarylpiperidine-4-methylureas as anti-hyperlipidemic agents: dual effectors on acyl-CoA:cholesterol O-acyltransferase and low-density lipoprotein receptor expression (2009), Bioorg. Med. Chem. Lett., 19, 1062-1065.
[Asano 2009b] Asano, S.; Ban, H.; Kino, K.; Ioriya, K.; Muraoka, M. Synthesis and structure-activity relationships of N-(4-amino-2,6-diisopropylphenyl)-N-(1,4-diarylpiperidine-4-yl)methylureas as anti-hyperlipidemic agents (2009), Bioorg. Med. Chem., 17, 4636-4646.
[Jin 2009] Jin, Y.; Rho, M.; Gajulapati, K.; Jung, H.; Boovanahalli, S.; Lee, J.; Song, G.; Choi, J.; Kim, Y.; Lee, K.; Choi, Y. Synthesis of a novel series of imidazo[1,2-alpha]pyridines as acyl-CoA: Cholesterol acyltransferase (ACAT) inhibitors (2009), Bull. Korean Chem. Soc., 30, 1297-1304.
[Xin 2009] Xin, C.; Yan-Fu, W.; Ping, H.; Jing, G.; Jing-Jing, W.; Chun-Li, M.; Wei, L.; Bei, C. Study of the insulin signaling pathways in the regulation of ACAT1 expression in cultured macrophages (2009), Cell Biol. Int., 33, 602-606.
[Kanome 2008] Kanome, T.; Watanabe, T.; Nishio, K.; Takahashi, K.; Hongo, S.; Miyazaki, A. Angiotensin II upregulates acyl-CoA:cholesterol acyltransferase-1 via the angiotensin II Type 1 receptor in human monocyte-macrophages (2008), Hypertens. Res., 31, 1801-1810.
[Choi 2008] Choi, J.H.; Rho, M.C.; Lee, S.W.; Choi, J.N.; Lee, H.J.; Bae, K.S.; Kim, K.; Kim, Y.K. Penicillium griseofulvum F1959, high-production strain of pyripyropene a, specific inhibitor of acyl-CoA: cholesterol acyltransferase 2 (2008), J. Microbiol. Biotechnol., 18, 1663-1665.
[Chen 2009] Chen, L.; Lafond, J.; Pelletier, R.M. A novel technical approach for the measurement of individual ACAT-1 and ACAT-2 enzymatic activity in the testis (2009), Methods Mol. Biol., 550, 169-177.
[Antalis 2009] Antalis, C.J.; Arnold, T.; Lee, B.; Buhman, K.K.; Siddiqui, R.A. Docosahexaenoic acid is a substrate for ACAT1 and inhibits cholesteryl ester formation from oleic acid in MCF-10A cells (2009), Prostaglandins Leukot. Essent. Fatty Acids, 80, 165-171.
[Locke 2008] Locke, J.; Wasan, K.; Nelson, C.; Guns, E.; Leon, C. Androgen-mediated cholesterol metabolism in LNCaP and PC-3 cell lines is regulated through two different isoforms of acyl-coenzyme A:cholesterol acyltransferase (ACAT) (2008), Prostate, 68, 20-33.
[Ohta 2010] Ohta, M.; Takahashi, K.; Kasai, M.; Shoji, Y.; Kunishiro, K.; Miike, T.; Kanda, M.; Mukai, C.; Shirahase, H. Novel tetrahydroisoquinoline derivatives with inhibitory activities against acyl-CoA: cholesterol acyltransferase and lipid peroxidation (2010), Chem. Pharm. Bull., 58, 1066-1076.
[Zhang 2014] Zhang, J.; Sawyer, J.K.; Marshall, S.M.; Kelley, K.L.; Davis, M.A.; Wilson, M.D.; Brown, J.M.; Rudel, L.L. Cholesterol esters (CE) derived from hepatic sterol O-acyltransferase 2 (SOAT2) are associated with more atherosclerosis than CE from intestinal SOAT2 (2014), Circ. Res., 115, 826-833.
[He 2015] He, X.; Leow, K.Y.; Yang, H.; Heng, C.K. Functional characterization of two single nucleotide polymorphisms of acyl-coenzyme A:cholesterol acyltransferase 2 (2015), Gene, 566, 236-241.
[Tomita 2014] Tomita, K.; Teratani, T.; Suzuki, T.; Shimizu, M.; Sato, H.; Narimatsu, K.; Usui, S.; Furuhashi, H.; Kimura, A.; Nishiyama, K.; Maejima, T.; Okada, Y.; Kurihara, C.; Shimamura, K.; Ebinuma, H.; Saito, H.; Yokoyama, H.; Watanabe, C.; Komoto, S.; Nagao, S.; Sugiyama, K.; Aosasa, S.; Hatsuse, K.; Yamamoto, J.; Hibi, T.; Miura, S.; Hokari, R.; Kanai, T. Acyl-CoA:cholesterol acyltransferase 1 mediates liver fibrosis by regulating free cholesterol accumulation in hepatic stellate cells (2014), J. Hepatol., 61, 98-106.
[Rogers 2015] Rogers, M.A.; Liu, J.; Song, B.L.; Li, B.L.; Chang, C.C.; Chang, T.Y. Acyl-CoA:cholesterol acyltransferases (ACATs/SOATs): enzymes with multiple sterols as substrates and as activators (2015), J. Steroid Biochem. Mol. Biol., 151, 102-107.
[Warrier 2016] Warrier, M.; Zhang, J.; Bura, K.; Kelley, K.; Wilson, M.D.; Rudel, L.L.; Brown, J.M. Sterol O-acyltransferase 2-driven cholesterol esterification opposes liver X receptor-stimulated fecal neutral sterol loss (2016), Lipids, 51, 151-157.
[Toledo 2013] Toledo, J.D.; Garda, H.A.; Cabaleiro, L.V.; Cuellar, A.; Pellon-Maison, M.; Gonzalez-Baro, M.R.; Gonzalez, M.C. Apolipoprotein A-I Helsinki promotes intracellular acyl-CoA cholesterol acyltransferase (ACAT) protein accumulation (2013), Mol. Cell. Biochem., 377, 197-205.
[Zhan 2015] Zhan, Y.; Zhang, X.W.; Xiong, Y.; Li, B.L.; Nan, F.J. Design and synthesis of simple, yet potent and selective non-ring-A pyripyropene A-based inhibitors of acyl-coenzyme A: cholesterol acyltransferase 2 (ACAT2) (2015), Org. Biomol. Chem., 14, 747-751.
[Neumann 2019] Neumann, B.; Chang, C.C.Y.; Chang, T.Y. Triton X-100 or octyl glucoside inactivates acyl-CoA cholesterol acyltransferase 1 by dissociating it from a two-fold dimer to a two-fold monomer (2019), Arch. Biochem. Biophys., 671, 103-110 .
[Lin 2020] Lin, H.; Lin, C.; Mersmann, H.; Ding, S. Sterol-O acyltransferase 1 is inhibited by gga-miR-181a-5p and gga-miR-429-3p through the TGFbeta pathway in endodermal epithelial cells of Japanese quail (2020), Comp. Biochem. Physiol. B Biochem. Mol. Biol., 240, 110376 .
[Ayyagari 2020] Ayyagari, V.N.; Wang, X.; Diaz-Sylvester, P.L.; Groesch, K.; Brard, L. Assessment of acyl-CoA cholesterol acyltransferase (ACAT-1) role in ovarian cancer progression - An in vitro study (2020), PLoS ONE, 15, e0228024 .
[Farhat 2024] Farhat, N.Y.; Alexander, D.; McKee, K.; Iben, J.; Rodriguez-Gil, J.L.; Wassif, C.A.; Cawley, N.X.; Balch, W.E.; Porter, F.D. Sterol O-acyltransferase 1 (SOAT1) a genetic modifier of Niemann-Pick disease, type C1 (2024), Int. J. Mol. Sci., 25, 4217.